Relations of Homo sapiens CIBAR1P2 in Comparative Toxicogenomics Database, through Pathway Commons

CIBAR1P2 is affected by Arsenic [PMID 25304211]; maleic acid [PMID 28392987].